RHEA:61308: (+)-(R)-germacrene A + reduced [NADPH--hemoprotein reductase] + O2 = germacra-1(10),4,11(13)-trien-12-ol + oxidized [NADPH--hemoprotein reductase] + H2O + H(+)

Participants:
- (+)-(R)-germacrene A [(+)-germacrene A]: CHEBI:41595; formula C15H24, charge 0; SMILES C=C(C)[C@H]1C/C=C(\C)CC/C=C(\C)CC1
- reduced [NADPH--hemoprotein reductase]: GENERIC:11964; reactive part FMNH2 (CHEBI:57618)
- O2 [dioxygen]: CHEBI:15379; formula O2, charge 0; SMILES O=O
- germacra-1(10),4,11(13)-trien-12-ol: CHEBI:62090; formula C15H24O, charge 0; SMILES C=C(CO)[C@H]1C/C=C(\C)CC/C=C(\C)CC1
- oxidized [NADPH--hemoprotein reductase]: GENERIC:11965; reactive part FMN (CHEBI:58210)
- H2O [water]: CHEBI:15377; formula H2O, charge 0; SMILES O
- H(+) [hydron]: CHEBI:15378; formula H, charge 1; SMILES [H+]
Reaction SMILES (left to right): C=C(C)[C@H]1C/C=C(\C)CC/C=C(\C)CC1.CC1=C(C)C=C2C(=C1)NC1=C(NC(=O)NC1=O)N2C[C@H](O)[C@H](O)[C@H](O)COP(=O)([O-])[O-].O=O>>C=C(CO)[C@H]1C/C=C(\C)CC/C=C(\C)CC1.CC1=C(C)C=C2C(=C1)/N=C1/C(=O)[N-]C(=O)N=C1N2C[C@H](O)[C@H](O)[C@H](O)COP(=O)([O-])[O-].[H]O[H].[H+]
Status: approved, chemically balanced.
Cross-references: MetaCyc RXN-8962; KEGG R09549
Comment: RHEA:61308 part of RHEA:30303

Literature: PMID:24704560, PMID:20351109
